Type: synthetic organic, approved drug

Targets:
5-HT1A receptor [HTR1A] (agonist, partial agonist, non-selective; pKi 7.8; human; PMID 21486038)
5-HT1B receptor [HTR1B] (agonist, partial agonist, non-selective; pKi 7.5; human; PMID 21486038)
5-HT1D receptor [Htr1d] (antagonist; pIC50 5.4; rat; PMID 15341484)
5-HT3AB [HTR3A|HTR3B] (agonist, partial agonist; pKi 8.4; human; PMID 21486038, 30257860)
5-HT5A receptor [HTR5A] (antagonist, non-selective; pKi 6.7; human; PMID 21486038)
5-HT6 receptor [HTR6] (antagonist, non-selective; pKi 6.5; human; PMID 21486038)
5-HT7 receptor [HTR7] (antagonist, non-selective; pKi 6.3; human; PMID 21486038)
SERT [SLC6A4] (inhibitor, inhibition, non-selective; pKi 8.8; human; PMID 21486038)

Ligand: vortioxetine